Elucidation of the mechanism behind the potentiating activity of baicalin against Burkholderia cenocepacia biofilms
Elucidation of the mechanism behind the potentiating activity of baicalin against Burkholderia cenocepacia biofilms. Lisa Slachmuylders, et al. PLoS One. 2018;13(1):e0190533. PMC5749847, Fig 9

The reactions depicted in black are significantly (p < 0.05) differentially regulated (fold changes of “BH vs. Ctrl” / “TOB+BH vs TOB”). The enzymes involved the putrescine synthesis pathway are ornithine decarboxylase (ODC), arginine decarboxylase (ADC) and agmatinase. NS: no significant change in gene expression (p > 0.05).

Possible Homo sapiens genes, matched automatically to the figure's text: AZIN2
